Styrene degradation

ModelSEED model template for Gram-negative bacteria, version 7. Each reaction is followed by the functional roles that bring it into a model.

NADPH + O2 + H+ + 3-Hydroxyphenylacetate => H2O + NADP + Homogentisate (rxn01823; conditional)
Acrylamide <=> H2O + Vinyl cyanide (rxn03680; conditional)
2 H2O + Vinyl cyanide <=> NH3 + Acrylate (rxn03659; conditional)
Acetyl-CoA + H+ + Acrylate <=> Acetate + Acrylyl-CoA (rxn03799; conditional)
Acetate + Lactoyl-CoA <=> Acetyl-CoA + H+ + L-Lactate (rxn03798; conditional)
NADH + O2 + H+ + Styrene => NAD + Styrene cis-glycol (rxn03717; conditional)
NAD + Styrene cis-glycol <=> NADH + H+ + 3-Vinylcatechol (rxn03655; conditional)
O2 + 3-Vinylcatechol => H+ + 2-Hydroxy-6-oxoocta-2,4,7-trienoate (rxn03704; conditional)
H2O + 2-Hydroxy-6-oxoocta-2,4,7-trienoate <=> H+ + Acrylate + Oxopent-4-enoate (rxn03663; conditional)
NADH + O2 + H+ + 2-Hydroxyphenylacetate => H2O + NAD + Homogentisate (rxn03750; conditional)
H2O + Acrylamide => NH3 + Acrylate (rxn03839; conditional)
  requires: Aliphatic amidase amiE (EC 3.5.1.4)
2 H2O + H+ + Benzyl cyanide <=> NH3 + PACT (rxn07645; conditional)
H2O + Benzyl cyanide <=> 2-Phenylacetamide (rxn07644; conditional)